CALR: innate immunity interactions
Curated in InnateDB. Organism: Homo sapiens.

- CDK2 physically associates with CALR (physical association). coimmunoprecipitation, embryonic stem cell line, PMID 21319273
- GRK5 physically associates with CALR (physical association). pull down, epithelial cell, breast adenocarcinoma cell line, PMID 22952844
- MBL2 physically associates with CALR (physical association). enzyme linked immunosorbent assay, PMID 8062452
- RNF2 (RING1B) physically associates with CALR (physical association). anti bait coimmunoprecipitation, epithelial cell, prostate gland, PMID 24457600
- TAP1 physically associates with CALR (physical association). coimmunoprecipitation, epithelial cell, cervical cancer cell line, PMID 17055437